Organism: Escherichia coli K-12 MG1655
EC: 2.5.1.-, 2.5.1.79, 2.5.1.16, 2.5.1.22
General function: Involved in catalytic activity
Specific function: Catalyzes the production of spermidine from putrescine and decarboxylated S-adenosylmethionine (dcSAM), which serves as an aminopropyl donor

## Reactions
Putrescine + S-Adenosylmethioninamine => Spermidine + Hydrogen ion + 5'-S-methyl-5'-thioadenosine

## Metabolites
5'-Methylthioadenosine; Aminopropylcadaverine; Cadaverine; Decarboxy-SAM; Ethylenediamine; Hydrogen ion; Putrescine; S-Adenosylmethioninamine; Spermidine; Spermine

## Gene Ontology
Function: catalytic activity

## References
PMID 9278503, PMID 4572733, PMID 8202364, PMID 16738553, PMID 3316212, PMID 3526348, PMID 2666401

Protein: Spermidine synthase (speE, b0121, UniProt P09158); also called Putrescine aminopropyltransferase, PAPT, SPDSY